General transcription factor complex TFIID
Organism: Saccharomyces cerevisiae S288C
Complex Portal accession: CPX-1642
Also called: Transcription factor complex IID
Assembly: Hetero-23-mer

General transcription factor complex that acts as the primary core promoter recognition factor in the initiation of RNA polymerase II (Pol II)-dependent transcription. The TBP subunit of TFIID recognizes and binds to the TATA box (if present), while TAF1 and TAF2 interact with the Initiator element (Inr), and TAF1 and the TAF6-TAF9 module recognizes the downstream core promoter element (DPE). Other core promoter elements, such as the motif ten element (MTE), may also be involved. Binding of the general transcription factor complex TFIIA (CPX-1633) enhances binding of TFIID to the core promoter and nucleates pre-initiation complex (PIC) assembly. Following recruitment of TFIIA to TFIID, TFIIB, TFIIF, Pol II, TFIIE (CPX-1658) and TFIIH are successively assembled at the core promoter, allowing the PIC to initiate Pol II transcription.

Properties: Resembles a molecular clamp formed by three major lobes connected by thin linking domains. Nine TATA box-binding protein-associated factors that contain the histone fold structural motif were located in three distinct substructures of TFIID.

Gene Ontology: core promoter sequence-specific DNA binding (GO:0001046); transcription factor TFIID complex (GO:0005669); positive regulation of transcription by RNA polymerase II (GO:0045944); nucleus (GO:0005634)

Components:
1. TAF13 (Transcription initiation factor TFIID subunit 13, UniProt P11747), 1 copy
2. SPT15 (TATA-box-binding protein, UniProt P13393), 1 copy
3. TAF2 (Transcription initiation factor TFIID subunit 2, UniProt P23255), 1 copy
4. TAF14 (Transcription initiation factor TFIID subunit 14, UniProt P35189), 3 copies
5. TAF5 (SAGA complex/transcription factor TFIID complex subunit TAF5, UniProt P38129), 2 copies
6. TAF1 (Transcription initiation factor TFIID subunit 1, UniProt P46677), 1 copy
7. TAF4 (Transcription initiation factor TFIID subunit 4, UniProt P50105), 2 copies
8. TAF6 (SAGA complex/transcription factor TFIID complex subunit TAF6, UniProt P53040), 2 copies
9. TAF8 (Transcription initiation factor TFIID subunit 8, UniProt Q03750), 1 copy
10. TAF12 (SAGA complex/transcription factor TFIID complex subunit TAF12, UniProt Q03761), 2 copies
11. TAF11 (Transcription initiation factor TFIID subunit 11, UniProt Q04226), 1 copy
12. TAF7 (Transcription initiation factor TFIID subunit 7, UniProt Q05021), 1 copy
13. TAF9 (SAGA complex/transcription factor TFIID complex subunit TAF9, UniProt Q05027), 2 copies
14. TAF10 (SAGA complex/transcription factor TFIID complex subunit TAF10, UniProt Q12030), 2 copies
15. TAF3 (Transcription initiation factor TFIID subunit 3, UniProt Q12297), 1 copy

PDB structures: 4oy2
Evidence: physical interaction evidence used in manual assertion (ECO:0000353); intact:EBI-73627
References: PMID 12093743